MIBiG BGC0001351: cahuitamycin A, cahuitamycin B, cahuitamycin C

Organism: Streptomyces gandocaensis (NCBI taxon 1649596)
Biosynthetic class: NRPS, Type I
Locus: KU363800.1
Annotation: completeness unknown, quality questionable.

Compounds
cahuitamycin A: C27H37N7O11, 635.2551 Da; SMILES [H]C(=O)N(O)CCC[C@@H](NC(=O)[C@H](CO)NC(=O)[C@@H]1COC(=N1)C1=CC=CC=C1O)C(=O)N1NCCC[C@@H]1C(=O)NCCC(O)=O; database ids npatlas:NPA030136
cahuitamycin B: C27H39N7O12, 653.2657 Da; SMILES [H]C(=O)N(O)CCC[C@@H](NC(=O)[C@H](CO)NC(=O)[C@H](CO)NC(=O)C1=CC=CC=C1O)C(=O)N1NCCC[C@@H]1C(=O)NCCC(O)=O; database ids npatlas:NPA030137
cahuitamycin C: C28H39N7O11, 649.2708 Da; SMILES [H]C(=O)N(O)CCC[C@@H](NC(=O)[C@H](CO)NC(=O)[C@@H]1COC(=N1)C1=C(C)C=CC=C1O)C(=O)N1NCCC[C@@H]1C(=O)NCCC(O)=O; database ids npatlas:NPA030138

Cahuitamycin C uses 6-methylsalicylate as the starter unit synthesised by a 6-methylsalicylate synthase encoded elsewhere.

Genes, in cluster order
cahMO (AMK48246.1; 441 aa, - strand): L-ornithine-5-monooxygenase. predicted role: biosynthetic; domains Orn_monoox, Pyr_redox_2
cahFT (AMK48223.1; 317 aa, + strand): formyltransferase. predicted role: biosynthetic, additional
cahT1 (AMK48224.1; 338 aa, + strand): putative iron(III)/siderophore ABC transporter substrate binding protein. predicted role: transport
AMK48225.1 (1159 aa, - strand): nonribosomal peptide synthetase. predicted role: biosynthetic; domain order PP-binding - Heterocyclization - AMP-binding - PCP
cahB (AMK48226.1; 2626 aa, - strand): nonribosomal peptide synthetase. predicted role: biosynthetic; domain order Condensation_LCL - AMP-binding - PCP - Condensation_LCL - AMP-binding - PCP - Epimerization - TIGR01720 - NRPS-COM_Cterm
cahC (AMK48227.1; 1503 aa, - strand): nonribosomal peptide synthetas. predicted role: biosynthetic; domain order NRPS-COM_Nterm - Condensation_DCL - AMP-binding - PCP - Epimerization - TIGR01720
cahD (AMK48228.1; 1057 aa, - strand): nonribosomal peptide synthetase. predicted role: biosynthetic; domain order NRPS-COM_Nterm - Cglyc - AMP-binding - PCP
cahE (AMK48229.1; 72 aa, - strand): MbtH-like protein. predicted role: biosynthetic, additional
cahF (AMK48230.1; 162 aa, - strand): aspartate 1-decarboxylase
cahG (AMK48231.1; 270 aa, - strand): alpha-beta hydrolase. predicted role: biosynthetic, additional; domains PF00561, Abhydrolase_6
cahH (AMK48232.1; 429 aa, - strand): siderophore export protein. predicted role: transport
cahI (AMK48233.1; 444 aa, - strand): salicylate synthase. predicted role: biosynthetic; domains SalSyn
cahJ (AMK48234.1; 544 aa, + strand): salicylate-AMP ligase. predicted role: biosynthetic, additional; domain order AMP-binding
cahT2 (AMK48235.1; 352 aa, + strand): iron ABC transporter permease. predicted role: transport
cahT3 (AMK48236.1; 353 aa, + strand): iron ABC transporter permease. predicted role: transport
AMK48237.1 (614 aa, - strand): FAD/iron sulfur cluster binding oxidoreductase. predicted role: other
AMK48238.1 (361 aa, - strand): putative peptidase C45, acyl-coenzyme A/6-aminopenicillanic acid acyl-transferase
AMK48239.1 (344 aa, - strand): putative 6-aminohexanoate-oligomer hydrolase
cahT4 (AMK48243.1; 251 aa, - strand): putative ABC transporter ATPase. predicted role: transport
cahT5 (AMK48242.1; 329 aa, - strand): putative ABC transporter ATPase. predicted role: transport
cahT6 (AMK48241.1; 286 aa, - strand): putative ABC transporter permease. predicted role: transport
cahT7 (AMK48240.1; 323 aa, - strand): putative ABC transporter permease. predicted role: transport
cahT8 (AMK48244.1; 518 aa, - strand): putative extracellular solute-binding protein. predicted role: transport
cahR (AMK48245.1; 333 aa, - strand): LacI-family transcriptional regulator. predicted role: regulatory

References: PMID 26880271